# Benzo[a]pyrene-cis-4,5-dihydrodiol <=> 4,5-Dihydroxybenzo[a]pyrene
KEGG reaction R09205

Equation:
Benzo[a]pyrene-cis-4,5-dihydrodiol <=> 4,5-Dihydroxybenzo[a]pyrene

Compounds:
Benzo[a]pyrene-cis-4,5-dihydrodiol (C18270, C20H14O2)
4,5-Dihydroxybenzo[a]pyrene (C18279, C20H12O2)

Substrate-product pairs:
Benzo[a]pyrene-cis-4,5-dihydrodiol / 4,5-Dihydroxybenzo[a]pyrene (RC02454)

Pathways:
Polycyclic aromatic hydrocarbon degradation (map00624)
Microbial metabolism in diverse environments (map01120)

Enzymes:
(EC 1.3.-.-)

Comment:
benzo[a]pyrene-cis-4,5-dihydrodiol dehydrogenase
